Decreased, extracellular serotonin
Key event 1347, AOP-Wiki

Level of organisation: Molecular
Upstream events: Decreased, synaptic release; Increased, serotonin transporter activity
Downstream events: Increased, 5-HT3 (5-hydroxytryptamine); Inactivated, 5-HTR (serotonin receptors); Activation, 5-HT2A (Serotonin 2A)

Part of:
- Network of SSRIs (selective serotonin reuptake inhibitors) (AOP 214, as key event)
- Mental stress to depression (AOP 221, as key event)
- Mental stress to agitation (AOP 222, as key event)
- Serotonin transporter activation to seizure (AOP 223, as key event)
- Serotonin transporter activation to depression (AOP 224, as key event)
- Serotonin transporter activation to agitation (AOP 225, as key event)
- SSRI (Selective serotonin reuptake inhibitor) to hypertension (AOP 226, as key event)